Curated chemical-gene interactions, Comparative Toxicogenomics Database
Organism: organism not stated

Interactions in context:
- the compound inhibits the reaction [Palmitates results in decreased susceptibility to INS protein] (PMID 21802492)

Compound: methyl pyruvate (MeSH C104813)
